Relations of Homo sapiens PLAAT1 in HumanCyc, through Pathway Commons
These relations were computed from reaction records, so a cited paper may support only one of the underlying steps.

PLAAT1 catalyses a step that follows the step catalysed by CEPT1 [PMID 10191259, 10893425, 12216837, 12221122, 17132865, 22605381 and 2 more]; CHPT1 [PMID 22825852]; LPCAT1 [PMID 16243729, 16704971, 16864775, 17182612, 18195019, 18458083 and 4 more]; LPCAT2 [PMID 16243729, 16704971, 16864775, 17182612, 18195019, 18458083 and 4 more]; LPCAT3 [PMID 16243729, 16704971, 16864775, 17182612, 18195019, 18287005 and 7 more]; LPCAT4 [PMID 16243729, 16704971, 16864775, 17182612, 18195019, 18287005 and 7 more]; PEDS1 [PMID 4150797, 24747663]; PISD [PMID 22825852]; PTDSS2 [PMID 19014349, 22825852]; SELENOI [PMID 10191259, 10893425, 12216837, 12221122, 17132865, 22605381 and 2 more].